Organism: Mus musculus
Source: CORUM
Cell line: 3T3-L1 adipocytes
Purification: coimmunoprecipitation; pull down
Reference: PMID 22473005

Subunits (3):
- Kif3a (kinesin family member 3A): Kinesin-like protein KIF3A
- Axin1 (axin 1): Axin-1
- Tnks2 (tankyrase, TRF1-interacting ankyrin-related ADP-ribose polymerase 2): Tankyrase-2

Complex: Axin-TNKS2-KIF3A complex
Functions: regulation of glucose transport
